Reaction catalysed:
- 5-aminomethyl-2-thiouridine(34) in tRNA + S-adenosyl-L-methionine = 5-methylaminomethyl-2-thiouridine(34) in tRNA + S-adenosyl-L-homocysteine + H(+)
Rhea reactions: 5-aminomethyl-2-thiouridine(34) in tRNA + S-adenosyl-L-methionine = 5-methylaminomethyl-2-thiouridine(34) in tRNA + S-adenosyl-L-homocysteine + H(+) (RHEA:19569)
Cofactors recorded on its proteins: FAD (179)
Pathways recorded on its proteins:
- tRNA modification (4)

Swiss-Prot proteins (183 in 183 organisms):
- Acidovorax sp. (strain JS42): mnmC (A1W6V9)
- Acinetobacter baumannii (strain ACICU): mnmC (B2HYP8)
- Acinetobacter baumannii (strain ATCC 17978 / DSM 105126 / CIP 53.77 / LMG 1025 / NCDC KC755 / 5377): mnmC (A3M8T4)
- Acinetobacter baumannii (strain AYE): mnmC (B0V636)
- Acinetobacter baylyi (strain ATCC 33305 / BD413 / ADP1): mnmC (Q6F7Y9)
- Actinobacillus pleuropneumoniae serotype 3 (strain JL03): mnmC (B0BPE2)
- Actinobacillus pleuropneumoniae serotype 5b (strain L20): mnmC (A3N0L8)
- Actinobacillus succinogenes (strain ATCC 55618 / DSM 22257 / CCUG 43843 / 130Z): mnmC (A6VMR0)
- Aeromonas hydrophila subsp. hydrophila (strain ATCC 7966 / DSM 30187 / BCRC 13018 / CCUG 14551 / JCM 1027 / KCTC 2358 / NCIMB 9240 / NCTC 8049): mnmC (A0KJJ9)
- Aeromonas salmonicida (strain A449): mnmC (A4SNE3)
- Albidiferax ferrireducens (strain ATCC BAA-621 / DSM 15236 / T118) (Rhodoferax ferrireducens): mnmC (Q21WM8)
- Aliivibrio fischeri (strain ATCC 700601 / ES114) (Vibrio fischeri): mnmC (Q5E450)
- Arabidopsis thaliana (Mouse-ear cress): At1g16445 (Q8GUP2)
- Aromatoleum aromaticum (strain DSM 19018 / LMG 30748 / EbN1) (Azoarcus sp. (strain EbN1)): mnmC (Q5NY30)
- Azoarcus olearius: mnmC (A1K5J4)
- Bacillus subtilis (strain 168): mnmM (O34614)
- Bordetella avium (strain 197N): mnmC (Q2KVJ9)
- Bordetella bronchiseptica (strain ATCC BAA-588 / NCTC 13252 / RB50) (Alcaligenes bronchisepticus): mnmC (Q7WFU7)
- Bordetella parapertussis (strain 12822 / ATCC BAA-587 / NCTC 13253): mnmC (Q7W4D9)
- Bordetella petrii (strain ATCC BAA-461 / DSM 12804 / CCUG 43448 / CIP 107267 / Se-1111R): mnmC (A9I518)
- Burkholderia ambifaria (strain ATCC BAA-244 / DSM 16087 / CCUG 44356 / LMG 19182 / AMMD) (Burkholderia cepacia (strain AMMD)): mnmC (Q0BJQ6)
- Burkholderia ambifaria (strain MC40-6): mnmC (B1YQ54)
- Burkholderia cenocepacia (strain HI2424): mnmC (A0K2U3)
- Burkholderia lata (strain ATCC 17760 / DSM 23089 / LMG 22485 / NCIMB 9086 / R18194 / 383): mnmC (Q39L16)
- Burkholderia mallei (strain ATCC 23344): mnmC (Q62FV6)
- Burkholderia mallei (strain NCTC 10229): mnmC (A2S6N9)
- Burkholderia mallei (strain NCTC 10247): mnmC (A3MQF7)
- Burkholderia mallei (strain SAVP1): mnmC (A1V8X2)
- Burkholderia multivorans (strain ATCC 17616 / 249): mnmC (A9AJC5)
- Burkholderia orbicola (strain AU 1054): mnmC (Q1BZN5)
- Burkholderia orbicola (strain MC0-3): mnmC (B1K1H7)
- Burkholderia pseudomallei (strain 1106a): mnmC (A3NPL7)
- Burkholderia pseudomallei (strain 1710b): mnmC (Q3JXS0)
- Burkholderia pseudomallei (strain 668): mnmC (A3N3Y7)
- Burkholderia pseudomallei (strain K96243): mnmC (Q63Z34)
- Burkholderia thailandensis (strain ATCC 700388 / DSM 13276 / CCUG 48851 / CIP 106301 / E264): mnmC (Q2T2K1)
- Burkholderia vietnamiensis (strain G4 / LMG 22486) (Burkholderia cepacia (strain R1808)): mnmC (A4J9Z5)
- Campylobacter concisus (strain 13826): mnmC (A7ZEX8)
- Campylobacter fetus subsp. fetus (strain 82-40): mnmC (A0RQ83)
- Campylobacter hominis (strain ATCC BAA-381 / DSM 21671 / CCUG 45161 / LMG 19568 / NCTC 13146 / CH001A): mnmC (A7I2T7)
- Campylobacter jejuni (strain RM1221): mnmC (Q5HTJ5)
- Campylobacter jejuni subsp. doylei (strain ATCC BAA-1458 / RM4099 / 269.97): mnmC (A7H2B2)
- Campylobacter jejuni subsp. jejuni serotype O:2 (strain ATCC 700819 / NCTC 11168): mnmC (Q9PN30)
- Campylobacter jejuni subsp. jejuni serotype O:23/36 (strain 81-176): mnmC (A1W0Q3)
- Campylobacter jejuni subsp. jejuni serotype O:6 (strain 81116 / NCTC 11828): mnmC (A8FMX4)
- Caulobacter sp. (strain K31): mnmC (B0SVF8)
- Caulobacter vibrioides (strain ATCC 19089 / CIP 103742 / CB 15) (Caulobacter crescentus): mnmC (Q9AA58)
- Chromobacterium violaceum (strain ATCC 12472 / DSM 30191 / JCM 1249 / CCUG 213 / NBRC 12614 / NCIMB 9131 / NCTC 9757 / MK): mnmC (Q7NWN9)
- Chromohalobacter israelensis (strain ATCC BAA-138 / DSM 3043 / CIP 106854 / NCIMB 13768 / 1H11) (Chromohalobacter salexigens): mnmC (Q1QZP3)
- Citrobacter koseri (strain ATCC BAA-895 / CDC 4225-83 / SGSC4696): mnmC (A8ADQ4)
- Colwellia psychrerythraea (strain 34H / ATCC BAA-681) (Vibrio psychroerythus): mnmC (Q47XJ9)
- Cronobacter sakazakii (strain ATCC BAA-894) (Enterobacter sakazakii): mnmC (A7MH59)
- Cupriavidus metallidurans (strain ATCC 43123 / DSM 2839 / NBRC 102507 / CH34) (Ralstonia metallidurans): mnmC (Q1LM60)
- Cupriavidus necator (strain ATCC 17699 / DSM 428 / KCTC 22496 / NCIMB 10442 / H16 / Stanier 337) (Ralstonia eutropha): mnmC (Q0KBK6)
- Cupriavidus pinatubonensis (strain JMP 134 / LMG 1197) (Cupriavidus necator (strain JMP 134)): mnmC (Q472D5)
- Dechloromonas aromatica (strain RCB): mnmC (Q47C51)
- Delftia acidovorans (strain DSM 14801 / SPH-1): mnmC (A9C3G2)
- Dichelobacter nodosus (strain VCS1703A): mnmC (A5EWE5)
- Ectopseudomonas mendocina (strain ymp) (Pseudomonas mendocina): mnmC (A4XXB7)
- Enterobacter sp. (strain 638): mnmC (A4WCV7)
- Escherichia coli (strain ATCC 8739 / DSM 1576 / NBRC 3972 / NCIMB 8545 / WDCM 00012 / Crooks): mnmC (B1IXC1)
- Escherichia coli (strain K12 / DH10B): mnmC (B1X935)
- Escherichia coli (strain K12): mnmC (P77182)
- Escherichia coli (strain SMS-3-5 / SECEC): mnmC (B1LLT0)
- Escherichia coli (strain UTI89 / UPEC): mnmC (Q1R988)
- Escherichia coli O139:H28 (strain E24377A / ETEC): mnmC (A7ZPE0)
- Escherichia coli O157:H7: mnmC (Q8XCQ7)
- Escherichia coli O1:K1 / APEC: mnmC (A1ADH3)
- Escherichia coli O6:H1 (strain CFT073 / ATCC 700928 / UPEC): mnmC (Q8FFH0)
- Escherichia coli O6:K15:H31 (strain 536 / UPEC): mnmC (Q0TFC2)
- Escherichia coli O9:H4 (strain HS): mnmC (A8A2J3)
- Haemophilus ducreyi (strain 35000HP / ATCC 700724): mnmC (Q7VM59)
- Haemophilus influenzae (strain 86-028NP): mnmC (Q4QKP6)
- Haemophilus influenzae (strain ATCC 51907 / DSM 11121 / KW20 / Rd): mnmC (P44246)
- Haemophilus influenzae (strain PittEE): mnmC (A5UCC9)
- Haemophilus influenzae (strain PittGG): mnmC (A5UEH1)
- Hahella chejuensis (strain KCTC 2396): mnmC (Q2SD50)
- Histophilus somni (strain 129Pt) (Haemophilus somnus): mnmC (Q0I2W9)
- Histophilus somni (strain 2336) (Haemophilus somnus): mnmC (B0UT85)
- Hydrogenovibrio crunogenus (strain DSM 25203 / XCL-2) (Thiomicrospira crunogena): mnmC (Q31JE7)
- Hyphomonas neptunium (strain ATCC 15444): mnmC (Q0BX22)
- Idiomarina loihiensis (strain ATCC BAA-735 / DSM 15497 / L2-TR): mnmC (Q5QUE0)
- Klebsiella pneumoniae subsp. pneumoniae (strain ATCC 700721 / MGH 78578): mnmC (A6TC10)
- Legionella pneumophila (strain Corby): mnmC (A5IC27)
- Legionella pneumophila (strain Lens): mnmC (Q5WWF9)
- Legionella pneumophila (strain Paris): mnmC (Q5X531)
- Legionella pneumophila subsp. pneumophila (strain Philadelphia 1 / ATCC 33152 / DSM 7513): mnmC (Q5ZVA8)
- Leptospira borgpetersenii serovar Hardjo-bovis (strain JB197): mnmC (Q04VP5)
- Leptospira borgpetersenii serovar Hardjo-bovis (strain L550): mnmC (Q04XS7)
- Leptospira interrogans serogroup Icterohaemorrhagiae serovar Lai (strain 56601): mnmC (Q8F0E4)
- Leptospira interrogans serogroup Icterohaemorrhagiae serovar copenhageni (strain Fiocruz L1-130): mnmC (Q72UK9)
- Leptothrix cholodnii (strain ATCC 51168 / LMG 8142 / SP-6) (Leptothrix discophora (strain SP-6)): mnmC (B1Y222)
- Magnetococcus marinus (strain ATCC BAA-1437 / JCM 17883 / MC-1): mnmC (A0LA84)
- Mannheimia succiniciproducens (strain KCTC 0769BP / MBEL55E): mnmC (Q65S61)
- Maricaulis maris (strain MCS10) (Caulobacter maris): mnmC (Q0ALP0)
- Marinobacter nauticus (strain ATCC 700491 / DSM 11845 / VT8) (Marinobacter aquaeolei): mnmC (A1TZU2)
- Marinomonas sp. (strain MWYL1): mnmC (A6W0S5)
- Methylibium petroleiphilum (strain ATCC BAA-1232 / LMG 22953 / PM1): mnmC (A2SH83)
- Methylobacillus flagellatus (strain ATCC 51484 / DSM 6875 / VKM B-1610 / KT): mnmC (Q1H1H9)
- Nitrosospira multiformis (strain ATCC 25196 / NCIMB 11849 / C 71): mnmC (Q2Y7P9)
- Oryza sativa subsp. japonica (Rice): Os05g0511700 (Q0DGU2)
- Paraburkholderia phymatum (strain DSM 17167 / CIP 108236 / LMG 21445 / STM815) (Burkholderia phymatum): mnmC (B2JJN6)
- Paraburkholderia phytofirmans (strain DSM 17436 / LMG 22146 / PsJN) (Burkholderia phytofirmans): mnmC (B2T7N8)
- Paraburkholderia xenovorans (strain LB400): mnmC (Q13SL2)
- Paracidovorax citrulli (strain AAC00-1) (Acidovorax citrulli): mnmC (A1TRM7)
- Pasteurella multocida (strain Pm70): mnmC (Q9CNT7)
- Pectobacterium atrosepticum (strain SCRI 1043 / ATCC BAA-672) (Erwinia carotovora subsp. atroseptica): mnmC (Q6D2N1)
- Photobacterium profundum (strain SS9): mnmC (Q6LNT9)
- Photorhabdus laumondii subsp. laumondii (strain DSM 15139 / CIP 105565 / TT01) (Photorhabdus luminescens subsp. laumondii): mnmC (Q7N2A3)
- Polaromonas naphthalenivorans (strain CJ2): mnmC (A1VQ03)
- Polaromonas sp. (strain JS666 / ATCC BAA-500): mnmC (Q12B26)
- Pseudoalteromonas atlantica (strain T6c / ATCC BAA-1087): mnmC (Q15QE8)
- Pseudoalteromonas translucida (strain TAC 125): mnmC (Q3IF34)
- Pseudomonas aeruginosa (strain ATCC 15692 / DSM 22644 / CIP 104116 / JCM 14847 / LMG 12228 / 1C / PRS 101 / PAO1): mnmC (Q9HYF0)
- Pseudomonas aeruginosa (strain UCBPP-PA14): mnmC (Q02QU5)
- Pseudomonas entomophila (strain DSM 28517 / CCUG 61470 / CECT 7985 / L48): mnmC (Q1IDB9)
- Pseudomonas fluorescens (strain ATCC BAA-477 / NRRL B-23932 / Pf-5): mnmC (Q4K8K9)
- Pseudomonas fluorescens (strain Pf0-1): mnmC (Q3K8R9)
- Pseudomonas paraeruginosa (strain DSM 24068 / PA7) (Pseudomonas aeruginosa (strain PA7)): mnmC (A6V1X0)
- Pseudomonas putida (strain ATCC 47054 / DSM 6125 / CFBP 8728 / NCIMB 11950 / KT2440): mnmC (Q88M24)
- Pseudomonas putida (strain ATCC 700007 / DSM 6899 / JCM 31910 / BCRC 17059 / LMG 24140 / F1): mnmC (A5W7H7)
- Pseudomonas putida (strain GB-1): mnmC (B0KTW1)
- Pseudomonas putida (strain W619): mnmC (B1J5F1)
- Pseudomonas savastanoi pv. phaseolicola (strain 1448A / Race 6) (Pseudomonas syringae pv. phaseolicola (strain 1448A / Race 6)): mnmC (Q48LF6)
- Pseudomonas syringae pv. syringae (strain B728a): mnmC (Q4ZPZ9)
- Pseudomonas syringae pv. tomato (strain ATCC BAA-871 / DC3000): mnmC (Q886E0)
- Psychrobacter arcticus (strain DSM 17307 / VKM B-2377 / 273-4): mnmC (Q4FR09)
- Psychrobacter cryohalolentis (strain ATCC BAA-1226 / DSM 17306 / VKM B-2378 / K5): mnmC (Q1Q999)
- Psychrobacter sp. (strain PRwf-1): mnmC (A5WGY8)
- Psychromonas ingrahamii (strain DSM 17664 / CCUG 51855 / 37): mnmC (A1SW96)
- Ralstonia nicotianae (strain ATCC BAA-1114 / GMI1000) (Ralstonia solanacearum): mnmC (Q8XYP9)
- Saccharophagus degradans (strain 2-40 / ATCC 43961 / DSM 17024): mnmC (Q21KP6)
- Salmonella arizonae (strain ATCC BAA-731 / CDC346-86 / RSK2980): mnmC (A9MJ47)
- Salmonella choleraesuis (strain SC-B67): mnmC (Q57LX5)
- Salmonella paratyphi A (strain ATCC 9150 / SARB42): mnmC (Q5PCW7)
- Salmonella paratyphi B (strain ATCC BAA-1250 / SPB7): mnmC (A9N465)
- Salmonella typhi: mnmC (Q8Z4Z3)
- Salmonella typhimurium (strain LT2 / SGSC1412 / ATCC 700720): mnmC (Q8ZNB2)
- Serratia proteamaculans (strain 568): mnmC (A8GH77)
- Shewanella amazonensis (strain ATCC BAA-1098 / SB2B): mnmC (A1S7K4)
- Shewanella baltica (strain OS155 / ATCC BAA-1091): mnmC (A3D671)
- Shewanella baltica (strain OS185): mnmC (A6WQ09)
- Shewanella baltica (strain OS195): mnmC (A9KTV2)
- Shewanella denitrificans (strain OS217 / ATCC BAA-1090 / DSM 15013): mnmC (Q12P60)
- Shewanella frigidimarina (strain NCIMB 400): mnmC (Q084S3)
- Shewanella halifaxensis (strain HAW-EB4): mnmC (B0TL07)
- Shewanella loihica (strain ATCC BAA-1088 / PV-4): mnmC (A3QFM9)
- Shewanella oneidensis (strain ATCC 700550 / JCM 31522 / CIP 106686 / LMG 19005 / NCIMB 14063 / MR-1): mnmC (Q8ECR0)
- Shewanella pealeana (strain ATCC 700345 / ANG-SQ1): mnmC (A8H2Z3)
- Shewanella putrefaciens (strain CN-32 / ATCC BAA-453): mnmC (A4Y884)
- Shewanella sediminis (strain HAW-EB3): mnmC (A8FTT1)
- Shewanella sp. (strain ANA-3): mnmC (A0KV89)
- Shewanella sp. (strain MR-4): mnmC (Q0HKB8)
- Shewanella sp. (strain MR-7): mnmC (Q0HWM0)
- Shewanella sp. (strain W3-18-1): mnmC (A1RIA5)
- Shewanella woodyi (strain ATCC 51908 / MS32): mnmC (B1KKR3)
- Shigella boydii serotype 18 (strain CDC 3083-94 / BS512): mnmC (B2TWA6)
- Shigella boydii serotype 4 (strain Sb227): mnmC (Q31YD4)
- Shigella dysenteriae serotype 1 (strain Sd197): mnmC (Q32DL2)
- Shigella flexneri: mnmC (Q83QQ8)
- Shigella flexneri serotype 5b (strain 8401): mnmC (Q0T2G1)
- Shigella sonnei (strain Ss046): mnmC (Q3YZN7)
- Staphylococcus aureus (strain NCTC 8325 / PS 47): mnmM (Q2FXG9)
- Stutzerimonas stutzeri (strain A1501) (Pseudomonas stutzeri): mnmC (A4VMX4)
- Thiobacillus denitrificans (strain ATCC 25259 / T1): mnmC (Q3SID4)
- Verminephrobacter eiseniae (strain EF01-2): mnmC (A1WH84)
- Vibrio campbellii (strain ATCC BAA-1116): mnmC (A7MS81)
- Vibrio cholerae serotype O1 (strain ATCC 39315 / El Tor Inaba N16961): mnmC (Q9KQ91)
- Vibrio cholerae serotype O1 (strain ATCC 39541 / Classical Ogawa 395 / O395): mnmC (A5F6E9)
- Vibrio cholerae serotype O1 (strain M66-2): mnmC (C3LP59)
- Vibrio parahaemolyticus serotype O3:K6 (strain RIMD 2210633): mnmC (Q87MN6)
- Vibrio vulnificus (strain CMCP6): mnmC (Q8DB38)
- Vibrio vulnificus (strain YJ016): mnmC (Q7MIT5)
- Yersinia enterocolitica serotype O:8 / biotype 1B (strain NCTC 13174 / 8081): mnmC (A1JKL6)
- Yersinia pestis: mnmC (Q8ZD36)
- Yersinia pestis (strain Pestoides F): mnmC (A4TM73)
- Yersinia pestis bv. Antiqua (strain Angola): mnmC (A9R7V8)
- Yersinia pestis bv. Antiqua (strain Antiqua): mnmC (Q1C669)
- Yersinia pestis bv. Antiqua (strain Nepal516): mnmC (Q1CHL1)
- Yersinia pseudotuberculosis serotype I (strain IP32953): mnmC (Q668W0)
- Yersinia pseudotuberculosis serotype IB (strain PB1/+): mnmC (B2K8I4)
- Yersinia pseudotuberculosis serotype O:1b (strain IP 31758): mnmC (A7FGL1)
- Yersinia pseudotuberculosis serotype O:3 (strain YPIII): mnmC (B1JGH2)

This is EC 2.1.1.61, tRNA 5-(aminomethyl)-2-thiouridylate-methyltransferase.
Other names: tRNA (5-methylaminomethyl-2-thiouridylate)-methyltransferase
Class: Transferases (EC 2.-.-.-) > Transferring one-carbon groups (EC 2.1.-.-) > Methyltransferases (EC 2.1.1.-)
Comments:
- This enzyme specifically adds the terminal methyl group of 5-[(methylamino)methyl]-2-thiouridylate.
